MNXR117962: RXN-13238.c

Reaction: 2-oxoglutarate (MNXM1368744) + 5 H(+) (MNXM1) + Antibiotic JI-20B (MNXM42251) + H2O2 (MNXM732620) = O2 (MNXM735438) + geneticin (MNXM738020) + L-glutamate (MNXM741173)
Mass and charge balanced.
Compounds:
- 2-oxoglutarate (MNXM1368744; chebi:16810), C5H4O5, charge -2, SMILES O=C([O-])CCC(=O)C(=O)[O-]
- H(+) (MNXM1; mnx:PROTON), H, charge 1, SMILES [H+]
- Antibiotic JI-20B (MNXM42251; chebi:81282), C20H41N5O9, charge 0, SMILES CN[C@@H]1[C@@H](O)[C@@H](O[C@@H]2[C@@H](O)[C@H](O[C@H]3O[C@H]([C@@H](C)N)[C@@H](O)[C@H](O)[C@H]3N)[C@@H](N)C[C@H]2N)OC[C@]1(C)O
- H2O2 (MNXM732620; chebi:16240), H2O2, charge 0, SMILES [H]OO[H]
- O2 (MNXM735438; chebi:15379), O2, charge 0, SMILES O=O
- geneticin (MNXM738020; chebi:195256), C20H44N4O10, charge 4, SMILES C[NH2+][C@@H]1[C@@H](O)[C@@H](O[C@@H]2[C@@H](O)[C@H](O[C@H]3O[C@H](C(C)O)[C@@H](O)[C@H](O)[C@H]3[NH3+])[C@@H]([NH3+])C[C@H]2[NH3+])OC[C@]1(C)O
- L-glutamate (MNXM741173; chebi:29985), C5H8NO4, charge -1, SMILES [NH3+][C@@H](CCC(=O)[O-])C(=O)[O-]

The same reaction in each source database:
- MetaCyc RXN-13238: geneticin + dioxygen + L-glutamate => JI-20B + hydrogen peroxide + 2-oxoglutarate
- ModelSEED rxn23492 (RXN-13238.c): O2 + L-Glutamate + G418 = 2-Oxoglutarate + H2O2 + JI-20B
